Left side:
- pre-putrebactin [pre-putrebactin zwitterion]: CHEBI:229777; formula C16H30N4O7, charge 0; SMILES [NH3+]CCCCN(O)C(=O)CCC(=O)NCCCCN(O)C(=O)CCC(=O)[O-]
- ATP [ATP(4−)]: CHEBI:30616; formula C10H12N5O13P3, charge -4; SMILES Nc1ncnc2c1ncn2[C@@H]1O[C@H](COP(=O)([O-])OP(=O)([O-])OP(=O)([O-])[O-])[C@@H](O)[C@H]1O
Right side:
- putrebactin: CHEBI:50432; formula C16H28N4O6, charge 0; SMILES O=C1CCC(=O)N(O)CCCCNC(=O)CCC(=O)N(O)CCCCN1
- AMP [adenosine 5'-monophosphate(2−)]: CHEBI:456215; formula C10H12N5O7P, charge -2; SMILES Nc1ncnc2c1ncn2[C@@H]1O[C@H](COP(=O)([O-])[O-])[C@@H](O)[C@H]1O
- diphosphate [diphosphate(3−)]: CHEBI:33019; formula HO7P2, charge -3; SMILES O=P([O-])([O-])OP(=O)([O-])O
- H(+) [hydron]: CHEBI:15378; formula H, charge 1; SMILES [H+]
Reaction SMILES (left to right): [NH3+]CCCCN(O)C(=O)CCC(=O)NCCCCN(O)C(=O)CCC(=O)[O-].NC1=NC=NC2=C1N=CN2[C@@H]1O[C@H](COP(=O)([O-])OP(=O)([O-])OP(=O)([O-])[O-])[C@@H](O)[C@H]1O>>O=C1CCC(=O)N(O)CCCCNC(=O)CCC(=O)N(O)CCCCN1.NC1=NC=NC2=C1N=CN2[C@@H]1O[C@H](COP(=O)([O-])[O-])[C@@H](O)[C@H]1O.O=P([O-])([O-])OP(=O)([O-])O.[H+]
Status: approved, chemically balanced.

Enzymes curated in Swiss-Prot (2 proteins, 2 organisms):
- Shewanella sp. (strain MR-4): pubC, Putrebactin synthase (P0DXD6; physiological direction left-to-right; experimental; PMID:18630910)
- Shewanella sp. (strain MR-7): pubC, Putrebactin synthase (Q0HWI9; physiological direction left-to-right; experimental; PMID:18630910)

Literature: PMID:18630910

These participants make up RHEA:79287: pre-putrebactin + ATP = putrebactin + AMP + diphosphate + H(+)
Cross-references: MetaCyc RXN-11009
Comment: RHEA:79287 part of RHEA:79279
